Compound: Ancymidol
KEGG compound C18774

Properties:
* Formula: C15H16N2O2
* Exact mass: 256.1212
* Mol weight: 256.2997

Classification:
* Pesticides > Pesticides > Plant growth regulators > Growth inhibitors / retardants

Cross-references:
* CAS: 12771-68-5
* PubChem: 124489448
* ChEBI: 73171
